SynGO synapse annotation of Htr2a
GO-CAM causal activity model. Organism: Rattus norvegicus.
Rationale: Serotonin2A receptor immunoreactivity was observed in 325 identifiable structures. Of these, 24% were presynaptic axons and varicosities; most of these had morphological features that were characteristic of monoamine axons: thin diameter, lack of myelination, occasional content of dense-cored vesicles, and infrequent formation of synapses in single sections: this was not validated, though.. Experimental description: Four naive adult male Sprague-Dawley rats (Hilltop Laboratory Animals, Scottsdale, PA, USA) were used...
Gene products: Htr2a

Annotated activities:
1. activity of Htr2a [electron microscopy, immunodetection assay: PMID 12535944]
   occurs in: presynaptic membrane (part of neocortex) [PMID 12535944]